MNXR184624: reaction in the MetaNetX namespace

Reaction: 2 Oxidized-ferredoxins + Linoleoyl-[glycerolipid] + 2 H2O = a (9Z)-octadecenoyl-containing glycerolipid + 2 Reduced-ferredoxins + O2
Not balanced or not checked.

The same reaction in each source database:
- ModelSEED rxn42460: O2 + 2 H+ + Oleoyl-groups + 2 Reduced-ferredoxins = 2 H2O + Linoleoyl-groups + 2 Oxidized-ferredoxins
